HDAC2
Organism: Homo sapiens
Identifier: Q92769
Protein name: Histone deacetylase 2

Regulation collected from pathway and interaction resources:
- CSNK2A1 (Casein kinase II subunit alpha) activates HDAC2 [HINT, HPRD, HPRD-phos, Kinexus, PhosphoNetworks, PhosphoPoint, PhosphoSite, SIGNOR, iPTMnet, phosphoELM; PMID 12082111, 12176973, 35271311, 16565220, 17287340, 18212344, 18452278, 18510355, 18669648, 18691976, 19007248, 19413330, 19415658, 19651622, 19691289, 20068231, 20166139, 20230923, 17081983, 20388487, 24526703, 25609639]
- CSNK2A2 (Casein kinase II subunit alpha') activates HDAC2 [HPRD, HPRD-phos, NetworKIN, PhosphoPoint, PhosphoSite, SIGNOR, iPTMnet, phosphoELM; PMID 12082111, 16565220, 17287340, 18212344, 18452278, 18510355, 18669648, 18691976, 19007248, 19413330, 19415658, 19651622, 19691289, 20068231, 20166139, 20230923, 17081983, 17570479]
- ABL1 (Tyrosine-protein kinase ABL1) activates HDAC2 [PhosphoSite, REACH, SIGNOR, Sparser, iPTMnet; PMID 25219501, 26603102, 32683534]
- ATR (Serine/threonine-protein kinase ATR) acts on HDAC2 [SPIKE; PMID 10545197, 17478428]
- NOS1 (Nitric oxide synthase 1) activates (majority of sources) or inhibits HDAC2 [SIGNOR, SPIKE; PMID 19047631, 19737086]
- CCND1 (G1/S-specific cyclin-D1) activates HDAC2 [SIGNOR; PMID 15713663]
- CSNK2A1+CSNK2B complex activates HDAC2 [SPIKE; PMID 12082111]
- HSF1 (Heat shock factor protein 1) activates HDAC2 [SPIKE; PMID 19793920]
- MECOM (Histone-lysine N-methyltransferase MECOM) activates HDAC2 [InnateDB, Wang; PMID 23858473]
- NANOS1 (Nanos homolog 1) activates HDAC2 [SPIKE; PMID 19737086]
- PBK (Lymphokine-activated killer T-cell-originated protein kinase) activates HDAC2 [SIGNOR; PMID 29896413]
- PPP2CA (Serine/threonine-protein phosphatase 2A catalytic subunit alpha isoform) inhibits HDAC2 [SIGNOR; PMID 30050113]
- SPHK2 (Sphingosine kinase 2) inhibits HDAC2 [SPIKE; PMID 19729656]
- Signalling regulators without a cited paper, each activates HDAC2: RUNX1 [Wang]
- YY1 (Transcriptional repressor protein YY1) induces transcription of HDAC2 [GEREDB, TRRUST, DoRothEA confidence D; PMID 11532945, 19139378]
- MYC (Myc proto-oncogene protein) induces transcription of HDAC2 [GEREDB, JASPAR, TRRUST, DoRothEA confidence A; PMID 20697349]
- MYCN (N-myc proto-oncogene protein) induces transcription of HDAC2 [GEREDB, TRRUST, DoRothEA confidence D; PMID 20697349]
- RFX5 (DNA-binding protein RFX5) induces transcription of HDAC2 [TRRUST, DoRothEA confidence D; PMID 16464847]
- hsa-miR-145 targets the mRNA of HDAC2 [miRTarBase; PMID 23499894]
- hsa-miR-204-5p targets the mRNA of HDAC2 [miRTarBase; PMID 33614251]
- hsa-miR-494-3p targets the mRNA of HDAC2 [miRTarBase; PMID 31465536]
- 6918328 inhibits HDAC2 [SIGNOR; PMID 17868033, 20139990]
- 24756910 inhibits HDAC2 [SIGNOR; PMID 20143778]
- 6918848 inhibits HDAC2 [SIGNOR; PMID 31908417]
- Small molecules without a cited paper, each acts on HDAC2: 10113978, 23725625, 30323, 5311, 5352062, 6918638, 6918837 [CancerDrugsDB]
- Phosphorylation at Tyr222 by ABL1 [PhosphoSite, REACH, SIGNOR, Sparser; PMID 25219501, 26603102, 32683534]
- Dephosphorylation at Ser394 by PPP2CA [SIGNOR; PMID 30050113]
- Phosphorylation at Ser394 by CSNK2A1 [HPRD, KEA, PhosphoSite, SIGNOR, phosphoELM; PMID 12082111, 16565220, 17081983, 20388487]; CSNK2A2 [HPRD, KEA, PhosphoSite, SIGNOR, phosphoELM; PMID 12082111, 16565220, 17081983, 17570479]
- Phosphorylation at Ser422 by CSNK2A2 [HPRD, KEA, PhosphoSite, SIGNOR, phosphoELM; PMID 12082111, 17081983, 17570479]; CSNK2A1 [HPRD, KEA, PhosphoSite, SIGNOR, phosphoELM; PMID 12082111, 17081983]
- Phosphorylation at Ser424 by CSNK2A2 [HPRD, KEA, PhosphoSite, SIGNOR, phosphoELM; PMID 12082111, 17081983, 17570479]; CSNK2A1 [HPRD, KEA, PhosphoSite, SIGNOR, phosphoELM; PMID 12082111, 17081983]
- Binding partners, no direction known: ARID4A [HPRD, SPIKE; PMID 10490602]; BCL11B [HINT, InnateDB, IntAct, SPIKE; PMID 16091750, 17245431, 23752268, 33961781]; BRCA1 [BioGRID, HPRD, SPIKE; PMID 21946536, 10220405, 16713569]; BRMS1 [HINT, HPRD, IntAct, SPIKE; PMID 16919237, 21258344, 23752268, 15451426, 17145710]; CDYL [HINT, HPRD; PMID 21258344, 23752268, 35271311, 12947414]; CHD4 [HINT, SPIKE; PMID 21258344, 23752268, 28977666, 35271311, 10545197]; CIR1 [CancerCellMap, Cui2007, HPRD, NetPath, SPIKE, Wang; PMID 9874765]; CTBP1 [HINT, HPRD, SPIKE, Wang; PMID 17967884, 28947780, 31041561, 35271311, 10766745, 11022042, 16713569]; DAXX [HINT, HPRD, Lit-BM-17, MPPI, SPIKE; PMID 10669754, 12140263, 17145710]; DNMT1 [HINT, HPRD, Lit-BM-17, SPIKE; PMID 10888872, 17967891, 21670149, 23708667]; DNMT3B [HPRD, SPIKE; PMID 15120635]; EED [HINT, HPRD, InnateDB, Lit-BM-17, SPIKE; PMID 10581039, 11124122, 24457600, 17145710]; GFI1 [SPIKE; PMID 12874834]; GFI1B [SPIKE; PMID 12874834]; HDAC1 [Cui2007, HINT, HPRD, IntAct, Lit-BM-17, NetPath, SPIKE, Wang; PMID 11739383, 17956988, 19703393, 21258344, 22416134, 23752268, 26496610, 33961781, 35271311, 9150135, 11287668, 15451426, 9520398, 25241761, 10444591, 10581039, 11102443, 11466315, 11564889, 11777905, 11919195, 12032298, 12920132, 15297431, 15987735, 17894944, 18059533, 19041848, 19182791, 20388487, 21670149, 9790534, 9804427, 9885572, 16713569]; HDAC10 [HPRD, SPIKE; PMID 11739383, 17145710]; KLF4 [BioGRID, HINT; PMID 15561714, 19486889]; MBD2 [HINT, HPRD; PMID 10444591, 21258344, 23752268, 25753662, 35271311, 10471499]; MBD3 [HINT, Lit-BM-17; PMID 21258344, 23752268, 25123934, 35271311, 17827154, 19041848, 20388487]; MBD3L2 [HINT, InnateDB; PMID 15701600, 33961781]; MEF2D [Cui2007, Wang]; MORF4L1 [HINT, InnateDB; PMID 14966270, 37137925]; MTA1 [BioGRID, HINT, HPRD, InnateDB, IntAct; PMID 17671180, 20651739, 11146623, 12431981, 18451879, 21258344, 23752268, 26028330, 35271311]; MXD1 [BioGRID, HPRD; PMID 11101889, 9150134]; NCOR2 [Cui2007, Wang]; PA2G4 [HPRD, SPIKE; PMID 12682367, 17145710]; PHF21A [HINT, HPRD; PMID 15325272, 21258344, 23752268, 35271311]; PPARD [HPRD, Lit-BM-17; PMID 11867749, 25241761]; PTMA [HPRD, SPIKE; PMID 12634383, 16713569]; RB1 [ELM, HINT, SPIKE, Wang; PMID 10496602, 9468139, 10228159, 11593423]
- Binding partners, no direction known: RBBP4 [HINT, HPRD, SPIKE, Wang; PMID 21258344, 33961781, 35271311, 11302704, 12091390, 12943729, 15451426, 16713569]; RBBP7 [HINT, HPRD, Wang; PMID 21258344, 33961781, 35271311, 15451426]; RCOR1 [HINT, HPRD, SPIKE; PMID 11516394, 12192000, 21258344, 23752268, 33961781, 35271311, 11171972, 17145710]; RELA [BioGRID, CancerCellMap, HPRD, Lit-BM-17, NetPath, Wang; PMID 11395507, 11564889, 12138131, 12419806, 17827154, 20065107, 20388487, 25241761]; RFX5 [HPRD, SPIKE; PMID 16464847, 17145710]; SAP30 [HINT, HPRD, SPIKE, Wang; PMID 21258344, 26496610, 33961781, 35271311, 15451426, 16713569]; SIN3A [BioGRID, Cui2007, HINT, HPRD, IntAct, SPIKE, Wang; PMID 14749338, 16254079, 21258344, 23752268, 25314079, 35271311, 15451426, 9150134]; SIN3B [HINT, SPIKE, Wang; PMID 16464847, 21258344, 37137925, 17145710]; SMARCA5 [HPRD, SPIKE; PMID 15775975]; SMARCE1 [HINT, SPIKE; PMID 12192000, 35271311, 17145710]; SNW1 [HINT, HPRD, Lit-BM-17; PMID 10644367, 20467437]; SP1 [HPRD, SPIKE, Wang; PMID 12151407, 16713569]; SP3 [HPRD, Wang; PMID 12151407]; SPEN [HPRD, SPIKE; PMID 11331609, 16713569]; SUV39H1 [HINT, HPRD, SPIKE; PMID 11788710, 12711603, 17145710]; ZNF516 [HINT, IntAct; PMID 28947780, 35271311]

Intercellular roles and location: intracellular, receptor
NetPath pathways: Notch; Tumor necrosis factor (TNF) alpha